Curated chemical-gene interactions, Comparative Toxicogenomics Database
Organism: organism not stated

The compound affects the expression of:
- PLAUR, SERPINE1 (PMID 21788198)

The compound results in decreased expression of:
- CCL2 (PMID 21788198)

Compound: lactofen (MeSH C055370)
